alpha-Neu5Ac-(2->3)-[alpha-D-Gal-(1->2)]-beta-D-Glc-(1->3)-alpha-D-GlcNAc-PP-Und (cpd47305) in ModelSEED biochemistry

formula C86H139N2O30P2, charge -3, mass 1742.987; SMILES CC(=O)N[C@H]1[C@@H](OP(=O)([O-])OP(=O)([O-])OC/C=C(/C)CC/C=C(/C)CC/C=C(/C)CC/C=C(/C)CC/C=C(/C)CC/C=C(/C)CC/C=C(/C)CC/C=C(/C)CC/C=C(\C)CC/C=C(\C)CCC=C(C)C)O[C@H](CO)[C@@H](O)[C@@H]1O[C@@H]1O[C@H](CO)[C@@H](O)[C@H](O[C@]2(C(=O)[O-])C[C@H](O)[C@@H](NC(C)=O)[C@H]([C@H](O)[C@H](O)CO)O2)[C@H]1O[C@H]1O[C@H](CO)[C@H](O)[C@H](O)[C@H]1O; InChIKey JLGWYECIFZCYQR-ZAKRQNIISA-K

Synonyms: alpha-N-acetyl-neuraminyl-(2->3)-[alpha-D-galactosyl-(1->2)]-beta-D-glucopyranosyl-(1->3)-N-acetyl-alpha-D-glucosaminyl-diphospho-ditrans,octacis-undecaprenol

MetaCyc CPD-24063

Formed in:
- H+ [outside] + alpha-Neu5Ac-(2->3)-[alpha-D-Gal-(1->2)]-beta-D-Glc-(1->3)-alpha-D-GlcNAc-PP-Und [inside] <=> H+ [inside] + alpha-Neu5Ac-(2->3)-[alpha-D-Gal-(1->2)]-beta-D-Glc-(1->3)-alpha-D-GlcNAc-PP-Und [outside] (rxn59255)
- UDP-D-galactopyranose + alpha-Neu5Ac-(2->3)-beta-D-Glc-(1->3)-alpha-D-GlcNAc-PP-Und <=> UDP + H+ + alpha-Neu5Ac-(2->3)-[alpha-D-Gal-(1->2)]-beta-D-Glc-(1->3)-alpha-D-GlcNAc-PP-Und (rxn60021)
Consumed in:
- 2 alpha-Neu5Ac-(2->3)-[alpha-D-Gal-(1->2)]-beta-D-Glc-(1->3)-alpha-D-GlcNAc-PP-Und <=> H+ + Bactoprenyl diphosphate + Escherichia coli serotype O:56 O antigen (rxn59256)